HPS6 (Hermansky-Pudlak syndrome 6)
Signalling relations curated in SPIKE. Organism: Homo sapiens.

Interacts with: MNAT1 (IP) [PMID 16169070]; CREB1 (IP) [PMID 16169070]; PUM3 (IP) [PMID 16169070]; MARK4 (IP) [PMID 16169070]